N-5-phosphoribosyl-anthranilate (cpd02642) in ModelSEED biochemistry

formula C12H13NO9P, charge -3, mass 347.0; SMILES O=C([O-])c1ccccc1N[C@@H]1O[C@H](COP(=O)([O-])[O-])[C@@H](O)[C@H]1O; InChIKey PMFMJXPRNJUYMB-GWOFURMSSA-K

Synonyms: 5'-P-ribosyl-anthranilate; 5'-phosphoribosyl-anthranilate; 5-P-ribosyl-anthranilate; 5-phosphoribosyl-anthranilate; N-(5-phospho-D-ribosyl)-anthranilate; N-(5-phosphoribosyl)-anthranilate; N-(2-carboxylatophenyl)-5-O-phosphonato-beta-D-ribofuranosylamine; N-(2-carboxylatophenyl)-beta-D-ribofuranosylamine 5-phosphate

KEGG C04302; MetaCyc N-5-PHOSPHORIBOSYL-ANTHRANILATE; ChEBI 18277; BiGG pran

Formed in:
- Anthranilate + PRPP => PPi + N-5-phosphoribosyl-anthranilate (rxn00791, EC 2.4.2.18)
- PRPP + Chorismate + Glutamine => PPi + Pyruvate + L-Glutamate + H+ + N-5-phosphoribosyl-anthranilate (rxn33991, EC 2.4.2.18, 4.1.3.27)
Consumed in:
- N-5-phosphoribosyl-anthranilate <=> 1-(2-carboxyphenylamino)-1-deoxyribulose 5-phosphate (rxn02508, EC 5.3.1.24)
- N-5-phosphoribosyl-anthranilate <=> -(o-carboxyphenylamino)-1'-deoxyribulose-5'-phosphate (rxn33992, EC 5.3.1.24)